# actin-like protein 6A
KEGG ortholog K11340
Symbol: ACTL6A, INO80K

[Pathways]
- ATP-dependent chromatin remodeling (map03082)
- Thermogenesis (map04714)
- Hepatocellular carcinoma (map05225)

[Functional classification]
- KEGG Orthology (KO) > Brite Hierarchies > Protein families: genetic information processing > Transcription machinery
- KEGG Orthology (KO) > Brite Hierarchies > Protein families: genetic information processing > Chromosome and associated proteins
- KEGG Orthology (KO) > Brite Hierarchies > Protein families: signaling and cellular processes > Exosome
- Transcription machinery > Eukaryotic type > RNA polymerase II system > Coactivators > BAF/PBAF complex
- Chromosome and associated proteins > Eukaryotic type > Histone modification proteins > HAT complexes > TIP60 complex
- Chromosome and associated proteins > Eukaryotic type > Chromatin remodeling factors > BAF complex
- Chromosome and associated proteins > Eukaryotic type > Chromatin remodeling factors > PBAF complex
- Chromosome and associated proteins > Eukaryotic type > Chromatin remodeling factors > GBAF(ncBAF) complex
- Chromosome and associated proteins > Eukaryotic type > Chromatin remodeling factors > SRCAP complex
- Chromosome and associated proteins > Eukaryotic type > Chromatin remodeling factors > INO80 complex
- Exosome > Exosomal proteins > Exosomal proteins of bladder cancer cells

[Genes in model organisms]
- Homo sapiens (human): ACTL6A
- Mus musculus (house mouse): Actl6a
- Arabidopsis thaliana (thale cress): ARP4
- Rattus norvegicus (rat): Actl6a
- Danio rerio (zebrafish): actl6a
- Oryza sativa japonica (Japanese rice): ARP4

[References]
- Doyon Y et al. Structural and functional conservation of the NuA4 histone acetyltransferase complex from yeast to humans. Mol Cell Biol 24:1884-96 (2004) doi:10.1128/MCB.24.5.1884-1896.2004
